Organism: Homo sapiens
Source: PhosphoSitePlus regulatory sites

Modified sites with a known effect (1):
- S315 phosphorylation: PTYTIPLsPVLSPTL | function: intracellular localization | process: RNA stability, induced; transcription, altered | PMID 21859862

Protein: DCP1A (decapping mRNA 1A)
Protein type: EC 3.-.-.-; Hydrolase; RNA processing; Transcription, coactivator/corepressor
UniProt: Q9NPI6
